MNXR134057: beta-galactosidase

Reaction: beta-D-galactose (MNXM112) + phenol (MNXM320) = Phenyl-beta-D-galactopyranoside (MNXM731486) + H2O (WATER)
Mass and charge balanced.
Compounds:
- beta-D-galactose (MNXM112; chebi:27667), C6H12O6, charge 0, SMILES OC[C@H]1O[C@@H](O)[C@H](O)[C@@H](O)[C@H]1O
- phenol (MNXM320; chebi:15882), C6H6O, charge 0, SMILES OC1=CC=CC=C1
- Phenyl-beta-D-galactopyranoside (MNXM731486; sabiorkM:24743), C12H16O6, charge 0, SMILES OCC1OC(OC2=CC=CC=C2)C(O)C(O)C1O
- H2O (WATER; mnx:WATER), H2O, charge 0, SMILES [H]O[H]
EC numbers: 3.2.1.23 (beta-galactosidase)

The same reaction in each source database:
- SABIO-RK 9851: H2O + Phenyl-beta-D-galactopyranoside = beta-D-Galactose + Phenol
